(R)-3-Hydroxybutanoyl-[acyl-carrier protein] (cpd11478) in ModelSEED biochemistry

formula C15H27N2O9PRS, charge -1, mass 443.0; SMILES *SC(=O)C[C@@H](C)O

Synonyms: (3R)-3-Hydroxybutanoyl-[acyl-carrier protein]

KEGG C04618; BiGG 3hbutACP

Consumed in:
- (R)-3-Hydroxybutanoyl-[acyl-carrier protein] <=> H2O + But-2-enoyl-[acyl-carrier protein] (rxn05329, EC 4.2.1.58)
- NADP + (R)-3-Hydroxybutanoyl-[acyl-carrier protein] <=> NADPH + Acetoacetyl-ACP (rxn05339, EC 1.1.1.100, 2.3.1.85)